Interleukin-33 (IL-33)/ST2 signaling pathway
The Role of IL-33-Dependent Inflammation in the Tumor Microenvironment. Marie-Hélène Wasmer, et al. Front Immunol. 2016;7:682. PMC5220330, F1

Interleukin-33 (IL-33)/ST2 signaling pathway. IL-33 is mainly expressed in the nucleus of epithelial and endothelial cells. IL-33 is released subsequent to cell damage, stress, or necrosis. Alternatively, IL-33 may be released under steady-state conditions—at low levels—via a so far unknown mechanism. Soluble IL-33 binds to its receptor, a heterodimeric complex comprising IL-1RL1/ST2 (ST2) and IL-1 receptor accessory protein (IL1RAP), thereby mobilizing downstream signaling molecules including MyD88 and TRAF-6, and eventually activating NF-κB, p38, JNK, and ERK pathways. Soluble ST2 acts as a decoy receptor for IL-33 to negatively regulate IL-33/ST2 signaling.

Automatic matches of the figure's words to Homo sapiens gene names (unchecked): IL33, ST2, IL1RAP, MYD88, IRAK1, IRAK4, TRAF6
